Pathway figure: Highlights of the total synthesis of abyssomicin C (by Sorensen and Nicolaou, and their coworkers) and of the total synthesis of atrop-abyssomicin C (by Bihelovic and Saicic) (modified from [,])
Paper: Review on Abyssomicins: Inhibitors of the Chorismate Pathway and Folate Biosynthesis. Carmen Sadaka, et al. Molecules. 2018 Jun;23(6):1371. PMC6100094, F8
